Relations of Homo sapiens PPP1R9A in PhosphoSitePlus, through Pathway Commons

PPP1R9A has its phosphorylation controlled by PRKACA [PMID 10504266].